Oxygen as a Master Regulator of Human Pluripotent Stem Cell Function and Metabolism
Oxygen as a Master Regulator of Human Pluripotent Stem Cell Function and Metabolism. Kinga Nit, et al. J Pers Med. 2021 Sep;11(9):905. PMC8466012, F3

Outline of the cellular metabolism under hypoxic conditions. Both transcription factors, HIF1α and HIF2α, inhibit mitochondrial glucose consumption by restraining pyruvate transport to mitochondria, with less ROS as a by-product and abundant ATP synthesis from glycolytic pathways. HIF1α governs the expression of transcripts for glucose transporter GLUT1 and glycolytic enzymes (HK2, PFK). High c-MYC expression increases the catabolism of glucose to lactate and glutamine flux into the TCA cycle as well as increases protection against oxidative stress via PPP (by production of reduced NADPH for glutathione regeneration). HIF3α facilitates HIF2α transcription and curbs HIF1α expression. Upper part: the comparison of the intensity of glycolytic flux under hypoxia (low O2 concentration; right panel) and during “Warburg effect” (O2 concentration in the air; left panel). Abbreviations: ATP—adenosine triphosphate; ETC—electron transport chain; FA—fatty acids; GLUT1—glucose transporter 1; GSH/GSSG—the ratio of reduced glutathione (GSH) to oxidized glutathione (GSSG); HIF—hypoxia-inducible factor; HK2—hexokinase 2; LDH—lactate dehydrogenase; NADPH—nicotinamide adenine dinucleotide phosphate; OXPHOS—oxidative phosphorylation; PDK1—pyruvate dehydrogenase kinase 1; PFKB4—6-phosphofructo-2-kinase/fructose-2,6-biphosphatase 4; PKM—pyruvate kinase muscle isoenzyme; PPP—pentose phosphate pathway; ROS—reactive oxygen species; SOD2—superoxide dysmutase 2; TCA—tricarboxylic acid.

Possible Homo sapiens genes, matched automatically to the figure's text: HIF3A, SOD2, HK2, PKM, PDK1, SOX2, NANOG, KLF4, MYC
Possible Mus musculus genes, matched automatically to the figure's text: Em, Hif3a, Hk2, Pkm, Pdk1, Sox2, Nanog, Klf4, Myc, fa
